Target: IVL
Organism: Homo sapiens
Identifier: P07476
Protein name: Involucrin

Regulation collected from pathway and interaction resources:
- Signalling regulators without a cited paper, each inhibits IVL: CD36, JUN [Wang]
- Signalling regulators without a cited paper, each activates IVL: EP300, FOSL1, JUNB, JUND, SP1 [Wang]
- FOSB+JUN complex induces transcription of IVL [DoRothEA-A, ExTRI, GEREDB, HTRI, NTNU.Curated, TFactS, TRRUST; PMID 10816578, 11254751, 15025563, 15037572, 15586248, 15790882, 16374477, 17205062, 17882273, 20006635, 21966511, 22649503, 7759510, 9424084, 9506439]
- FOSB+JUNB complex induces transcription of IVL [DoRothEA-A, ExTRI, GEREDB, HTRI, NTNU.Curated, TFactS, TRRUST; PMID 10816578, 11254751, 15025563, 15037572, 15586248, 15790882, 16374477, 17205062, 17882273, 20006635, 21966511, 22649503, 7759510, 9424084, 9506439]
- FOSB+JUND complex induces transcription of IVL [DoRothEA-A, ExTRI, GEREDB, HTRI, NTNU.Curated, TFactS, TRRUST; PMID 10816578, 11254751, 15025563, 15037572, 15586248, 15790882, 16374477, 17205062, 17882273, 20006635, 21966511, 22649503, 7759510, 9424084, 9506439]
- FOSL1+JUN complex induces transcription of IVL [DoRothEA-A, ExTRI, GEREDB, HTRI, NTNU.Curated, TFactS, TRRUST; PMID 10816578, 11254751, 15025563, 15037572, 15586248, 15790882, 16374477, 17205062, 17882273, 20006635, 21966511, 22649503, 7759510, 9424084, 9506439]
- FOSL1+JUNB complex induces transcription of IVL [DoRothEA-A, ExTRI, GEREDB, HTRI, NTNU.Curated, TFactS, TRRUST; PMID 10816578, 11254751, 15025563, 15037572, 15586248, 15790882, 16374477, 17205062, 17882273, 20006635, 21966511, 22649503, 7759510, 9424084, 9506439]
- FOSL1+JUND complex induces transcription of IVL [DoRothEA-A, ExTRI, GEREDB, HTRI, NTNU.Curated, TFactS, TRRUST; PMID 10816578, 11254751, 15025563, 15037572, 15586248, 15790882, 16374477, 17205062, 17882273, 20006635, 21966511, 22649503, 7759510, 9424084, 9506439]
- FOSL2+JUN complex induces transcription of IVL [DoRothEA-A, ExTRI, GEREDB, HTRI, NTNU.Curated, TFactS, TRRUST; PMID 10816578, 11254751, 15025563, 15037572, 15586248, 15790882, 16374477, 17205062, 17882273, 20006635, 21966511, 22649503, 7759510, 9424084, 9506439]
- FOSL2+JUNB complex induces transcription of IVL [DoRothEA-A, ExTRI, GEREDB, HTRI, NTNU.Curated, TFactS, TRRUST; PMID 10816578, 11254751, 15025563, 15037572, 15586248, 15790882, 16374477, 17205062, 17882273, 20006635, 21966511, 22649503, 7759510, 9424084, 9506439]
- FOSL2+JUND complex induces transcription of IVL [DoRothEA-A, ExTRI, GEREDB, HTRI, NTNU.Curated, TFactS, TRRUST; PMID 10816578, 11254751, 15025563, 15037572, 15586248, 15790882, 16374477, 17205062, 17882273, 20006635, 21966511, 22649503, 7759510, 9424084, 9506439]
- FOS+JUN complex induces transcription of IVL [DoRothEA-A, ExTRI, GEREDB, HTRI, NTNU.Curated, TFactS, TRRUST; PMID 10816578, 11254751, 15025563, 15037572, 15586248, 15790882, 16374477, 17205062, 17882273, 20006635, 21966511, 22649503, 7759510, 9424084, 9506439]
- FOS+JUNB complex induces transcription of IVL [DoRothEA-A, ExTRI, GEREDB, HTRI, NTNU.Curated, TFactS, TRRUST; PMID 10816578, 11254751, 15025563, 15037572, 15586248, 15790882, 16374477, 17205062, 17882273, 20006635, 21966511, 22649503, 7759510, 9424084, 9506439]
- FOS+JUND complex induces transcription of IVL [DoRothEA-A, ExTRI, GEREDB, HTRI, NTNU.Curated, TFactS, TRRUST; PMID 10816578, 11254751, 15025563, 15037572, 15586248, 15790882, 16374477, 17205062, 17882273, 20006635, 21966511, 22649503, 7759510, 9424084, 9506439]
- JUN complex induces transcription of IVL [DoRothEA-A, ExTRI, GEREDB, HTRI, NTNU.Curated, TFactS, TRRUST; PMID 10816578, 11254751, 15025563, 15037572, 15586248, 15790882, 16374477, 17205062, 17882273, 20006635, 21966511, 22649503, 7759510, 9424084, 9506439]
- JUNB complex induces transcription of IVL [DoRothEA-A, ExTRI, GEREDB, HTRI, NTNU.Curated, TFactS, TRRUST; PMID 10816578, 11254751, 15025563, 15037572, 15586248, 15790882, 16374477, 17205062, 17882273, 20006635, 21966511, 22649503, 7759510, 9424084, 9506439]
- JUNB+JUND complex induces transcription of IVL [DoRothEA-A, ExTRI, GEREDB, HTRI, NTNU.Curated, TFactS, TRRUST; PMID 10816578, 11254751, 15025563, 15037572, 15586248, 15790882, 16374477, 17205062, 17882273, 20006635, 21966511, 22649503, 7759510, 9424084, 9506439]
- JUND complex induces transcription of IVL [DoRothEA-A, ExTRI, GEREDB, HTRI, NTNU.Curated, TFactS, TRRUST; PMID 10816578, 11254751, 15025563, 15037572, 15586248, 15790882, 16374477, 17205062, 17882273, 20006635, 21966511, 22649503, 7759510, 9424084, 9506439]
- JUN+JUNB complex induces transcription of IVL [DoRothEA-A, ExTRI, GEREDB, HTRI, NTNU.Curated, TFactS, TRRUST; PMID 10816578, 11254751, 15025563, 15037572, 15586248, 15790882, 16374477, 17205062, 17882273, 20006635, 21966511, 22649503, 7759510, 9424084, 9506439]
- JUN+JUND complex induces transcription of IVL [DoRothEA-A, ExTRI, GEREDB, HTRI, NTNU.Curated, TFactS, TRRUST; PMID 10816578, 11254751, 15025563, 15037572, 15586248, 15790882, 16374477, 17205062, 17882273, 20006635, 21966511, 22649503, 7759510, 9424084, 9506439]
- JUN (Transcription factor Jun) induces transcription of IVL [ExTRI, GEREDB, NTNU.Curated, RegNetwork, TFactS, TRED, TRRD, DoRothEA confidence A; PMID 15025563, 15037572, 15586248, 15790882, 16374477, 17205062, 17882273, 20006635, 21966511, 22649503, 7759510, 9424084, 9506439]
- FOSL1 (Fos-related antigen 1) induces transcription of IVL [DoRothEA-A, ExTRI, GEREDB, HTRI, HTRIdb, JASPAR, NTNU.Curated, TRRUST, DoRothEA confidence A; PMID 10816578, 11254751, 15790882, 17205062, 17882273, 7759510]
- SP1 (Transcription factor Sp1) induces transcription of IVL [DoRothEA-A, ExTRI, GEREDB, HTRI, HTRIdb, NTNU.Curated, TFactS, TRRD, TRRUST, DoRothEA confidence A; PMID 15025563, 15191537, 16374477, 17882273, 9512462, 9895295]
- JUND (Transcription factor JunD) induces transcription of IVL [DoRothEA-A, ExTRI, GEREDB, HTRI, HTRIdb, NTNU.Curated, TRRUST, DoRothEA confidence A; PMID 10816578, 11254751, 17205062, 17882273, 7759510]
- JUNB (Transcription factor JunB) induces transcription of IVL [ExTRI, GEREDB, NTNU.Curated, RegNetwork, TRED, TRRUST, DoRothEA confidence A; PMID 15790882, 17882273, 21966511, 7759510]
- FOSL2 (Fos-related antigen 2) induces transcription of IVL [DoRothEA-A, HTRI, HTRIdb, NTNU.Curated, TRRUST, DoRothEA confidence A; PMID 10816578, 11254751]
- POU2F2 (POU domain, class 2, transcription factor 2) represses transcription of IVL [ExTRI, GEREDB, NTNU.Curated, RegNetwork, TRED, DoRothEA confidence D; PMID 15120610, 9870616]
- PPARG (Peroxisome proliferator-activated receptor gamma) induces transcription of IVL [ExTRI, GEREDB, NTNU.Curated; PMID 17330131, 18077140]
- TFAP2A (Transcription factor AP-2-alpha) induces transcription of IVL [ExTRI, NTNU.Curated; PMID 12192491, 9219563]
- YY1 (Transcriptional repressor protein YY1) represses transcription of IVL [ExTRI, GEREDB, NTNU.Curated, TRRUST, DoRothEA confidence D; PMID 15586248, 8550612]
- CEBPA (CCAAT/enhancer-binding protein alpha) induces transcription of IVL [NTNU.Curated, RegNetwork, TRED, DoRothEA confidence D; PMID 12080077]
- CEBPG (CCAAT/enhancer-binding protein gamma) induces transcription of IVL [ExTRI, NTNU.Curated; PMID 10037704]
- FOS (Protein c-Fos) induces transcription of IVL [ExTRI, NTNU.Curated; PMID 20006635]
- FOXN1 (Forkhead box protein N1) represses transcription of IVL [ExTRI, NTNU.Curated; PMID 10974538]
- HOXA7 (Homeobox protein Hox-A7) induces transcription of IVL [ExTRI, NTNU.Curated, SIGNOR, TRRUST, DoRothEA confidence D; PMID 11435435]
- KLF4 (Krueppel-like factor 4) induces transcription of IVL [ExTRI, NTNU.Curated, TRRUST, DoRothEA confidence D; PMID 23599428]
- MED1 (Mediator of RNA polymerase II transcription subunit 1) induces transcription of IVL [GOA; PMID 17082781]
- PAX6 (Paired box protein Pax-6) represses transcription of IVL [Pavlidis2021; PMID 27818314]
- POU3F1 (POU domain, class 3, transcription factor 1) induces transcription of IVL [ExTRI, NTNU.Curated; PMID 17195013]
- RARG (Retinoic acid receptor gamma) induces transcription of IVL [ExTRI, NTNU.Curated; PMID 9058591]
- SP3 (Transcription factor Sp3) induces transcription of IVL [NTNU.Curated; PMID 16123409]
- SRF (Serum response factor) induces transcription of IVL [ExTRI, NTNU.Curated; PMID 20581838]
- STAT1 (Signal transducer and activator of transcription 1-alpha/beta) inhibits (majority of sources) or activates IVL [ExTRI, NTNU.Curated, TRRUST, DoRothEA confidence D; PMID 10585866]
- STAT5A (Signal transducer and activator of transcription 5A) induces transcription of IVL [ExTRI, GEREDB, NTNU.Curated; PMID 17330131]
- TEAD1 (Transcriptional enhancer factor TEF-1) represses transcription of IVL [ExTRI, NTNU.Curated; PMID 8554386]
- TFAP2C (Transcription factor AP-2 gamma) induces transcription of IVL [ExTRI, NTNU.Curated; PMID 12192491]
- TRIM28 (Transcription intermediary factor 1-beta) regulates transcription of IVL [PAZAR; PMID 17542650]

Intercellular roles and location: intracellular